Cuticular wax biosynthetic pathway (www
A chromosome level genome assembly of Pseudoroegneria Libanotica reveals a key Kcs gene involves in the cuticular wax elongation for drought resistance. Xingguang Zhai, et al. BMC Genomics. 2024;25(NA). PMC10916072, F3

Cuticular wax biosynthetic pathway (www.kegg.jp/kegg/kegg1.html) related genes in Pse. libanotica under drought stress. Cuticular wax are synthesized and secreted in the endoplasmic reticulum (ER). First, long-chain fatty acids (C16–C18) are synthesized in the plastids. Second, the saturated C16 and C18 fatty acyl-CoA precursors are elongated to very long chain fatty acyl-coenzyme As (VLCFA-CoAs) in ER. Once the VLC-acyl-CoAs are synthesized, they can be further released as free VLCFAs that can either be directly exported as cuticular waxes, or undergo further modifications in the via either the alkane-forming pathway or the alcohol-forming pathway
